Proteostasis, impaired leads to Degeneration of dopaminergic neurons of the nigrostriatal pathway (part 2 of 2)
- Not endorsed

Quantitative understanding:
As described in the empirical support, a quantitative relationship has been established between chemical stressors inducing impaired proteostasis and loss of DA neurons of nigrostriatal pathway. The response-response relationship was evident in most of the studies and, where possible a relationship in dose-response could be also observed. A chronic dose regimen for the chemical stressor was necessary in most of the studies and this is confirming that a long lasting perturbation of the key event up is necessary to affect neuronal loss consistent with the presence of intracytoplasmatic inclusions. However, some inconsistency in the measurement of the endpoints relevant for impaired proteostasis were observed, probably because they also act as compensatory factors (Betarbet et al. 2006). The acute administration of MPTP (single injection of 30 mg/kg/ or 4 separate injections of 20 mg/kg) induced a transient inhibition of the UPS activity and neuronal loss but no intracytoplasmatic inclusions ie Lewy body were observed, supporting the temporal relationship among the two events (Fornai et al. 2005).
Measured endpoint relevant for the KEup (KE3) | Measured endpoint relevant for the KEdown (KE4) | Model | Reference
Approx. 40% inhibition of UPS | Approx. 38% decrease in TH density in dorsal striatum | MPTP 1mg/kg/day IV infusion for 28 days in mice | Fornai et al. 2005
Approx.50% inhibition of UPS | Approx. 40% decrease in number of TH positive cells/mm2 in SN and approx. 25% decrease in TH in dorsal striatum | MPTP 5mg/kg/day IV infusion for 28 days in mice |
Approx.60% inhibition of UPS | Approx. 86% decrease in number of TH positive cells/mm2 in SN and approx. 50% decrease in TH in dorsal striatum and approx. 50% in ventral striatum | MPTP 30mg/kg/day IV infusion for 28 days in mice |
Approx. 40% proteasome inhibition | Approx. 70% decrease in DA and 50% decrease in DOPAC in striatum and 30% cell loss in SN | ic infusion of lactacystin (proteasome inhibitors) in rats 100 µM | Fornai et al. 2003
Approx. 50% increase in mRNA expression for α-synuclein | Decrease in TH immunoreactivity (approx. 50%), in TH-positive nerve terminals in the striatum | Transgenic model overexpressing α-synuclein | Kirk et al. 2002
Approx.16-13% reduction in proteosomal activity | Degeneration of nigrostriatal dopaminergic neurons in 50% of animals | Chronic iv treatment (up to 5 weeks) of Lewis rat with rotenone at 2-3 mg/kg day (free brain Rotenone 20-30 nM) | Betabret et al. 2000 and 2006
Approx. 50% increase in α-synuclein | Approx. 57% reduction in TH immunoreactivity in SNpc neurons at 30 mg/kg/day Decrease in TH and DATin the striatum (approx. 30% and 70% respectively) and ventral midbrain area (approx. 60%) at 30 mg/kg/day | Oral chronic administration (28 days) of rotenone (0.25, 1, 2.5, 5, 10 or 30 mg/kg/day) to mice | Inden et al. 2007
Increase in LC3 positive dots in nigral DA neurons (approx. 380%), upregulation of LC3II ( approx. 40%), Beclin 1 (approx. 33%) and P62 (approx. 50%) autophagic substrate | Approx.40% decrease in the number of TH neurons (SNpc) and density of TH positive fibers (approx.50%) (striatum). | 2mg/kg/day for 8 wks sc of Rotenone in Levis rats | Wu F. et al., 2015
Approx. 8 fold increase in the number of TH+ neurons with granular LC3 | Approx. 40 % decrease in the number of TH immunoreactive neurons. | Primary dopaminergic neurons following treatment with MPP+ (LD50 of 5µM/L) | Zhu et al. 2007
Decrease in mitochondrial speed (approx. 100% decrease in anterograde speed and approx. 28% increase in retrograde speed) | Approx. 70% decrease in positive TH neuronal bodies at 48hours | Treatment with up to 5 µM (1 to 5 µM) of MPP+ in TH positive murine mesencephalic neurons in an in-vitro microchamber segregating system | Kim-Ham et al. 2011
Reduction in mitochondrial movement was statistically significant from day 8 and was greatest on day 16 at 50 nM (approx. day 3 19%, day 6 7%, day 8 62%, day 14 37%, day 16 200%) | Approx 60% of cell loss by day 21 | In vitro SH-SY5Y neural cells treated with 50 nM rotenone for 21 days | Borland K. et al., 2008
30% increase over control in static mitochondria and 50 decrease over control in number of mitochondria | Significant decline of intracellular ATP at 24 hours | differentiated (d6) LUHMENS stably expressing eGFP/mito-tRFP, treated with MPP+ (5µM) for 24 hours | Schildknecht S. et al. 2013
Neurotoxicity induced by continuous MPTP administration. (a) Representative tyrosine hydroxylase (TH)-stained sections of the substantia nigra from mice that were continuously treated for 28 days with control pump infusions or with infusions of 1, 5, or 30 mg MPTP/kg daily. (Scale bar, 600 μm.) (b and c) TH-positive cell counts in the substantia nigra (b) and semiquantitative densitometric measurements of the TH signal in striatum (c)(n = 10 mice per group). (d) Striatal monoamine levels in MPTP-treated mice (n = 10 mice per group). Asterisks indicate statistically significant differences (P < 0.05) of a sample compared to control (single asterisks) or to both the control and the lower MPTP dose (double asterisks).(From Fornai et al.2005).
Effect of an α-synuclein deletion on MPTP toxicity. (b) Uptake of [14C]2-DG in littermate wild-type and α-synuclein KO mice that were continuously infused for 7 days with control or MPTP (30 mg/kg daily) solution. Pictures display false-color autoradiograms. (c) Proteasome activity in control and α-synuclein KO mice continuously infused with MPTP (30 mg per kg of body weight daily). Proteasome activities in the substantia nigra are depicted as percent of control (means ± SEMs) as a function of time after beginning of the infusions (five mice per group). In a and c, asterisks indicate statistically significantly different values (P < 0.05) from controls. (From Fornai et al. 2005).
- Revision of AOP3 (Project: NP/EFSA/PREV/2024/02):
A quantitative relationship has been established between the chemical stressor paraquat inducing impaired proteostasis and loss of DA neurons of nigrostriatal pathway. A response concordance was observed for the quoted studies; however dose and time relationship could be only established in a limited number of in-vitro studies as the in-vivo studies were conducted at single dose and single evaluation time-point.
- Not endorsed

Response-response relationship:
- Revision of AOP3 (Project: NP/EFSA/PREV/2024/02):
Impaired proteostasis | DA neurons degeneration | Treatment | References
Intracellular deposit of in a-synuclein observed in 30% of DA neurons | Approx. 30 (25–35%) % of cell loss (TH positive cells) in SNpc | C57BL/6 mice treated with Paraquat once a week for 3 weeks at 10 mg/kg i.p. | Manning –Boget al. (2003) Fernagut (2007)
Increase of approx. 91% of a-synuclein inclusion (proteinase-Kresistant a-syn aggregates) only observed in a-synuclein overexpressing animals | Approx. 25% loss of DA neurons (stereological analysis TH-positive neurons) in both WT as well as a-synuclein overexpressing animals | Weekly i.p. administration of 10 mg/kg paraquat for 3 weeks in mice WT and overexpressing a-synuclein
Approx. 50% reduction in a-synuclein expression in SN | Approx. 40% loss of DA neurons (TH+ and FOX3 + neurons) | Paraquat 10 mg/kg i.p. twice a week for 4 weeks to adult Swiss albino mice | Mitra et al. (2011)
Approx. 50% increase of a-synuclein expression (immunoreactivity and protein) | Paraquat significantly reduced PQelicited dopaminergic neuronal loss from 37% | Wistar rat receiving four i.p. injections, separated by 1 day, of paraquat at 10 mg/kg per day | Cristovao et al. (2012)
Proteasome inhibition (approx. 60% at 24 h and 80% at 48 h) Increased protein levels of asynuclein (2.3-fold at 24 h and 3-fold at 48 h) Increased ubiquinated protein levels (1.5-fold at 24 h and 1.7-fold at 48 h) | Reduction of 60% in cell viability at 48 h | DA SH-SY5Y cells treated with paraquat 0.5 mM | Yang et al. (2007)
Accumulation of AV (%vacuolated cell volume) at 6, 15 and 24 h was 20, 40 and 45% respectively. Inhibition of PQ-induced autophagic vacuolisation and protein degradation after treatment with 3-MA | 25% of nuclear apoptosis at 24 h (caspase-3 maximum level) Apoptosis cell death was accelerated and caspase-3 activation increased after 3-MA treatment | DA SH-SY5Y cells treated with paraquat 10 uM DA SH-SY5Y cells treated with paraquat 10 lM were then treated with prototypic autophagy inhibitor 3-MA 10 mM | Gonzalez-Polo et al. (2007)
SiRNA knockdown of DJ-1 has no effect alone on the formation of autophagic vacuoles. In the presence of PQ (250 lM), DJ-1 knockdown significantly inhibited cytoplasmic accumulation of autophagic vacuoles, with an additive increase in apoptotic chromatin condensation | SiRNA knockdown of DJ-1 induces apoptotic death (25–30%) The combination of DJ-1 si RNA and Paraquat induces additive apoptotic death (more significant in the range 250–500 uM PQ) and caspase-3 activation. Apoptosis cell death was accelerated after 3-MA treatment | DA SH-SY5Y cells transfected with DJ-1 si RNAs and exposed to paraquat 250–500 uM DA SH-SY5Y cells transfected with DJ-1 si RNAs exposed to paraquat 250–500 uM treated with prototypic autophagy inhibitor 3-MA 10 mM | Gonzalez-Polo et al. (2009)
Increased expression of ER stress proteins and inhibition proteosomal activity (60–70% reduction at 500 uM) | Time and concentration dependent cell death (70% with 500 uM of PQ for 48 h) reduction in cell survival | Rat N27 mesencephalic dopaminergic cells treated with Paraquat (100–500 uM) for 12–48 h | Chinta et al. (2010)
Increased 133% of a-synuclein Increased by 13% (not statistically significant) in 19S proteasome function and decrease of 5% 20S proteasome function (not stat signif) Increase by 43% in mTOR (autophagy inhib) Increase 81% beclin-1 (autophagy inducer) Increased in Atg 12 of 36% Decrease of appr 24% in LC3 II to LC3 I ratio | | C57BL/6 mice treated with Paraquat twice a week for 6 weeks at 10 mg/kg i.p. (12 doses) | Wills et al. (2012)
Increase 115% a-synuclein in striatum 10% decrease in 19S proteasome function and 5% in 20S proteasome function (both not statist significant) Increase 47% in mTOR and stat sig in beclin-1(81–95%) Increase in Atg12 (40%) LC3 II to LC3 I ratio decreased up to 25% | TH neuronal loss 43% | C57BL/6NC mice treated with Paraquat twice a week for 4 weeks at 10 mg/kg i.p. | Su et al. (2015)
- Not endorsed

Taxonomic applicability:
Multiple animal modeles have been used to mimic PD (Johnson et al. 2015). There are no sex restriction; however, susceptibility to MPTP increases with age in both non-human primates and mice (Rose et al.1993, Irwin et al. 1993, Ovadia et al. 1995).

References:
Agiular JS, Kostrzewa RM. Neurotoxin mechanisms and processes relevant to parkinson’s disease: un update. Neurotox Res. DOI 10.1007/s12640-015-9519-y.
Alvarez-Erviti L, Rodriguez-Oroz MC, Cooper JM, Caballero JD, Ferrer I, Obeso JI, Schapira AHV. 2010. Chaperone-Mediated Autophagy Markers in Parkinson Disease Brains. Arch Neurol. 67(12). 1464-2.
Arnold, B., et al. (2011). "Integrating Multiple Aspects of Mitochondrial Dynamics in Neurons: Age-Related Differences and Dynamic Changes in a Chronic Rotenone Model." Neurobiology of Disease 41(1): 189-200.
Betarbet R, Sherer TB, MacKenzie G, Garcia-Osuna M, Panov AV, Greenamyre JT. 2000. Chronic systemic pesticide exposure reproduces features of Parkinson’s disease. Nature neuroscience. 3 (12) 1301-6.
Betarbet R, Canet-Aviles RM, Sherer TB, Mastroberardino PG,Mc Lendon C, Kim JH, Lund S, Na HM, taylor G, Bence NF, kopito R, seo BB, Yagi T, Yagi A, Klinfelter G, Cookson MR, Greenmyre JT. 2006. Intersecting pathways to neurodegeneration in Parkinson’s disease: effects of the pesticide rotenone on DJ-1, α-synuclein, and the ubiquitin-proteasome system.2006. Neurobiology disease. (22) 404-20.
Borland MK, Trimmer PA, Rubinstein JD, et al (2008). Chronic, low dose rotenone reproduces Lewy neuritis found in early stages of Parkinson’s disease, reduces nitochondrial movement and slowly kill differentiated SH-SY5Y neural cells. Mol Neurodegener 3-21.
Breckenridge CB, Sturgess NC, Butt M, Wolf JC, Zadory D, Beck M, Mathews JM, Tisdel MO, Minnema D, Travis KZ, Cook AR, Botham PA, Smith LL, 2013. Pharmacokinetic, neurochemical, stereological and neuropathological studies on the potential effects of paraquat in the substantia nigra pars compacta and striatum of male C57BL/6J mice. Neurotoxicology, 37, 1–14. doi: 10.1016/j.neuro.2013.03.005
Brooks AI, Chadwick CA, Gelbard HA, Cory-Slechta DA, Federoff HJ, 1999. Paraquat elicited neurobehavioral syndrome caused by dopaminergic neuron loss. Brain Research, 823, 1–10.
Chen L, Jin J, Davis J (2007). Oligomeric α-synuclein inhibits tubulin polymerization. Biochem Biophys Res Commun (356) 548-3.
Chinta SJ, Poksay KS, Kaundinya G, Hart M, Bredesen DE, Andersen JK, Rao RV, 2009. Endoplasmic reticulum stress–induced cell death in dopaminergic cells: effect of resveratrol. Journal of Molecular Neuroscience, 39, 157–168.
Choi WS, Kruse SE, Palmiter RD, Xia Z. 2008. Mitochondrial complexI inhibition is not required for dopaminergic neuron death induced by rotenone, MPP+, or paraquat. PNAS. 105 (39) 15136-41.
Corasaniti MT, De!lippo R, Rodino P, Nappi G, Nistico G, 1991. Evidence that paraquat is able to cross the bloodbrainbarrier to a different extent in rats of various age. Functional Neurology, 6, 385–391.
Crews L, Spencer B, Desplats P, Patrick C, Paulino A, Rockenstein E, Hansen L, Adame A, Galasko D, Malsiah E. 2010. Selective molecular alterations in the autophagy pathway in patients with lewy body disease and in models of α-synucleinopathy. 5(2)1-16.
Cristovao AC, Guhathakurta S, Bok E, Je G, Yoo SD, Choi DH, Kim YS, 2012. NADPH oxidase 1 mediates asynucleinopathy in Parkinson’s disease. Journal of Neuroscience, 32, 14465–14477. doi: 10.1523/JNEUROSCI. 2246-12.2012
Cuervo AM, Wong E. 2014. Chaperone-mediated autophagy: roles in disease and aging. Cell Research. (24); 92-104.
Decressac M, Björklund A. 2013. Pathogenic role and therapeutic target in Parkinson disease. Autophagy. 9, (8). 1–3.
Dehay B, bove J, Rodriguez-manuela N, perier C, Recasens A, boya P, vila M. 2010. Pathogenic lysosomal depletion in parkinson’s disease. The journal of neuroscience. 30(37) 12535-12544.
Dauer W, Kholodilov N, Vila M, Trillat AC, Goodchild R, Larsen KE, Staal R, Tieu K, Schmitz Y, Yuan CA, Rocha M, Lewis VJ, Hersch S, Sulzer D, Przedborski S, burke R, Hen R. 2002. Resistance of α-synuclein null mice to the parkinsonian neurotoxicity MPTP. PNAS. (99) 14524-9.
Dauer W, Przerdborski S. 2003. Parkinson’sdisease: Mechanisms and Models.Neuron. 39, 889-9. Esposito A, Dohm CP, Kermer P. (2007). α-synuclein and its disease-related mutants interact differentially with the microtubule protein tau and associate with actin cytoskeleton. Neurobiol Dis. (26) 521-1.
Ding Q, Keller JN, 2001. Proteasome inhibition in oxidative stress neurotoxicity: implications for heat shock proteins. 2001. Journal of Neurochemistry, 77, 1010–1017.
Fernagut PO, Hutson CB, Fleming SM, Tetreaut NA, Salcedo J, Masliah E, Chesselet MF, 2007. Behavioral and histopathological consequences of paraquat intoxication in mice: effects of alpha-synuclein over-expression. Synapse, 61, 991–1001.
Ferrante RJ, Schulz JB, Kowall NW, Beal MF. 1997. Systematic administration of rotenone produces selective damage in the striatum and globus pallidus, but not in the substantia nigra. Brain Research. (753). 157-2.
Fleming SM, Zhu C, Fernagut PO, Mehta A, DiCarlo CD, Seaman R, Chesselet MF. 2004. Behavioral and immunohistochemical effects of chronic intravenous and subcutaneous infusion of varying doses of rotenone. Experimental neurology. (187). 418-9.
Fornai F, Lenzi P, Gesi M, Ferrucci M, Lazzeri G, Busceti C, Ruffoli R, Soldani P, Ruggieri S, Alessandri’ MG, Paparelli A. 2003. Fine structure and mechanisms underlying nigrostriatal inclusions and cell death after proteasome inhibition. The journal of neuroscience. 23 (26) 8955-6.
Fornai F, Schluter OM, lenzi P, Gesi M, Ruffoli R, Ferrucci M, Lazzeri G, Busceti CL, pontarelli F, battaglia G, pellegrini A, Nicoletti F, Ruggeri S, paparelli A, Sudhof TC. 2005. Parkinson-like syndrome induced by continuous MPTP infusion: Convergent roles of the ubiquitin-proteasome system and α-synuclein. PNAS.102(9) 3413-18.
Forno LS, DeLanney LE, Irwin I, Langston JW.1993. Similarities and differences between MPTP-induced parkinsonsim and Parkinson's disease. Neuropathologic considerations. Adv Neurol. (60). 600-8.
Forno LS, Langston JW, DeLanney LE, Irwin I, Ricaurte GA. 1986. Locus ceruleus lesions and eosinophilic inclusions in MPTP-treated monkeys. 20,( 4) 449–5.
Friedman LG, lachenmayer ML, Wang J, He L, Poulose SM, Komatsu M, Holstein GR, Yue Z. 2012. Disrupted autophagy leads to dopaminergic axon and dendrite degeneration and promotes presynaptic accumulation of α-synuclein and LRRK2 in the brain. The Journal of Neuroscience. 32 (22) 7585-93.
Fujita KA, Ostaszewski M, Matsuoka Y, Ghosh S, Glaab E, Trefois C, Crespo I, Perumal TM, Jurkowski W, Antony PM, Diederich N, Buttini M, Kodama A, Satagopam VP, Eifes S, Del Sol A, Schneider R, Kitano H, Balling R. Integrating pathways of Parkinson's disease in a molecular interaction map. Mol Neurobiol. 2014 Feb;49(1):88-102.
Gai WP, Yuan HX, Li XQ, Power JT, Blumbergs PC, Jensen PH. 2000. In situ and in vitro study of colocalization and segregation of alpha-synuclein, ubiquitin, and lipids in Lewy bodies. Exp Neurol. 166(2):324-33.
Gainetdinov RR, Fumagalli F, Jones SR, Caron MG.1997. Dopamine transporter is required for in vivo MPTP neurotoxicity: evidence from mice lacking the transporter. J.Neurochem.(69). 1322-5.
Giordano, S., et al. (2014). "Bioenergetic Adaptation in Response to Autophagy Regulators During Rotenone Exposure." Journal of Neurochemistry 131: 625-633.
Gonzalez-Polo RA, Niso-Santano M, Ort!ız-Ort!ız MA, G!omez-Mart!ın A, Mor!an JM, Garc!ıa-Rubio L, Francisco-Morcillo J, Zaragoza C, Soler G, Fuentes JM, 2007. Inhibition of paraquat-induced autophagy accelerates the apoptotic cell death in neuroblastoma SH-SY5Y cells. Toxicological Sciences, 97, 448–458.
Gonzalez-Polo R, Niso-Santano M, Mor!an JM, Ortiz-Ortiz MA, Bravo-San Pedro JM, Soler G, Fuentes JM, 2009. Silencing DJ-1 reveals its contribution in paraquat-induced autophagy. Journal of Neurochemistry, 109, 889–898.
Hall K, Yang S, Sauchanka O, Spillantini MG, Anichtchik O. 2015. Behavioural deficits in transgenic mice expressing human truncated (1-120 amino acid) alpha-synuclein. Exp Neurol. 264:8-13.
Hasbani DM, O’malley KL. 2006. Wlds mice are protected against Parkinsonisn mimetic MPTP. Experimental Neurology. (202) 93-9. Heikkila RE, Nicklas WJ, Vyas I, Duvoisin RC. 1985. Dopaminergic toxicity of rotenone and the 1-methyl-4-phenylpyridinium ion after their stereotaxic administration to rats: implication for the mechanism of 1-methyl-4-phenyl-1,2,3,6-tetrahydropyridine toxicity. Neurosci Lett. 62(3):389-94.
Hirata Y, Suzuno H, Tsuruta T, Oh-hashi K, Kiuchi K. 2008. The role of dopaminergic transporter in selective toxicity of manganese and rotenone.Toxicology.(244). 249-6.
Hoglinger GU, Feger J, Annick P, Michel PP, Karine P, Champy P, Ruberg M, Wolfgang WO, Hirsch E. 2003. Chronic systemic complexI inhibition induces a hypokinetic multisystem degeneration in rats. J. Neurochem.. (84) 1-12.
Javitch JA, D’Amato RJ, Strittmatter SM, Snyder SH. 1985. Parkinson inducing neurotoxin, MPTP,: uptake of the metabolite MPP+ by dopamine neurons explains selective toxicity. Proc. Natl.Acad.Sci.(82). 2173-77
Jiao Y, Lu L, Williams RW, Smeyne R, 2012. Genetic dissection of strain dependent paraquat-induced neurodegeneration in the substantia nigra pars compacta. PUBLIC LIBRARY OF SCIENCE (PLOS ONE), 7,e29447
Johnson ME, Bobrovskaya L. 2015. An update on the rotenone models of parkinson’s disease: Their ability to reproduce features of clinical disease and model gene-environment interactions. 946). 101-16.
Kaushik S. and A. M. Cuervo. 2008. Chaperone Mediated Autophagy. Methods Mol Biol. 2008 ; 445: 227–244.
Kim-Han JS, Dorsey JA, O’Malley KL. 2011. The parkinsonian mimetic MPP+, specifically impairs mitochondrial transport in dopamine axons. The Journal of Neuroscience. 31(19) 7212-1.
Kirk D, Rosenblad C, Burger C, Lundberg C, Johansen TE, Muzyczka N, Mandel R, Bijorklund A. 2002. Parkinson-like neurodegeneration induced by targeted overexpression of α-synuclein in the nigrostriatal system. 22(7) 2780-91.
Kirk D, Annett L, Burger C, Muzyczka N, Mandel R, Bijorklund A. 2003. Nigrostriatal α-synucleinopathy induced by viral vector-mediated overexpression of human α-synuclein: A new primate model of parkinson’s disease. PNAS (100) 2884-9.
Kitamura Y, Shimohama S, Akaike A, Taniguchi T. The Parkinsonian Models: Invertebrates to Mammals. 2000 The Japanese Journal of Pharmacology. 84 (3) 237-3.
Klein RL, King MA, Hamby ME, Meyer EM. 2002. Dopaminergic cell loss induced by human A30P α-synuclein gene transfer to the rat substantia nigra. Hum.Gene.Ther. (13) 605-2.
Korolochuk VI, Menzies FM, Rubinsztein DC. 2010. Mechanism of cross-talk between the ubiquitin-proteasome and autophagy-lysosome systems. FEBS Lett. (584) 1393-8.
Inden M, Yoshihisa Kitamura, Hiroki Takeuchi, Takashi Yanagida, Kazuyuki Takata, Yuka Kobayashi, Takashi Taniguchi, Kanji Yoshimoto, Masahiko Kaneko, Yasunobu Okuma, Takahiro Taira, Hiroyoshi Ariga and Shun Shimohama. 2007. Neurodegeneration of mouse nigrostriatal dopaminergic system induced by repeated oral administration of rotenone is prevented by 4-phenylbutyrate, a chemical chaperone. Journal of Neurochemistry. 101.(6).1491–4.
Irwin JK, 1993, Parkinson’s disease: Past, Present and Future. Neuropsycopharmacology. 9(1). 1-1. Langston JW, ballard P, Irwin I. 1983. Chronic parkinsonism in human due to a product of meperidine-analog synthesis. Science. (219) 979-0.
Lapointe N, StHilaire M, martinoli MG, Blanchet J, gould P, Rouillard C, Cicchetti F. 2004. Rotenone induces non-specific central nervous system and systemic toxicity. The FASEB Journal express article 10.1096/fj.03-0677fje
Lauwers E, Debyser Z, Van Drope J, DeStrooper B, Nuttin B. 2013. Neuropathology and neurodegeneration in rodent brain induced by lentiviral vector-mediated overexpression of α-synuclein. Brain pathol. (13) 364-72.
Leroy E, Boyer R, Auburger G, Leube B, Ulm G, Mezey E, Harta G, Brownstein MJ, Jonnalagada S, Chernova T, Dehejia A, Lavedan C, gasser T, Steinbach PI, Wilkinson KD, Polymeopoulos MH. 1998. The ubiquitin pathway in parkinson’s disease. Nature. (395) 451-2.
Lo Bianco C, Ridet JL, Deglon N, Aebischer P. 2002. Alpha-synucleopathy and selective dopaminergic neuron loss in a rat lentiviral-based model of Parkinson’s disease. Proc.natl.Sci.USA (99)10813-8.
Lo Bianco C, Schneider BL, bauer M, Sajadi A, Brice A. 2004. Lentiviral vector delivery of parkin prevents dopaminergic degeneration in a α-synuclein rat model of parkinson’s disease. Proc.Natl.Acad.Sci. (101). 17510-15.
Manning-Bog AB, McCormack AL, Li J, Uversky VN, Fink AL, DiMonte D, 2002. The herbicide paraquat causes upregulation and aggregation of a-synuclein in mice. The Journal of Biological Chemistry, 277, 1641–1644.
Masiliah E, Rockenstein E, Veibergs I, malloty M, Hashimoto M, takeda A, Sagara Y, Sisk A, Mucke L. 2000. Dopaminergic loss and inclusion body formation in α-synuclein mice: inmplications for neurodegenerative disorders. Science (287) 1265-9.
McCormack AL, Thiruchelvam M, Manning-Bog AB, Thiffault C, Langston JW, Cory-Slechta DA, Di Monte DA, 2002. Environmental risk factors and Parkinson’s disease: selective degeneration of nigral dopaminergic neurons caused by the herbicide paraquat. Neurobiology of Disease, 10, 119–127.
McNaught KSC, Olanow W, Halliwell B. 2001. Failure of the ubiquitine-proteasome system in parkinson’s disease. Nature Rev. Neurosci. (2) 589-4.
McNaught KSP, Belizaire R, Isacson O, Jenner P, Olanow CW. 2002. Altered proteasomal function in sporadic Parkinson’s disease. Experimental Neurology (179) 38-46.
McNaught KSP, Olanow CW. 2003). Proteolytic Stress: A Unifying Concept for the Etiopathogenesis of Parkinson’s Disease. Ann Neurol ;53 (3):73–6.
Meissner W, prunier C, Guilloteau D, Chalon S, Gross CE, bezard E. 2003. Time-course of nigrostriatal degeneration in a progressive MPTP-lesioned macaque model of parkinson’s disease. Molecular Neurobiology. (3) 209-8.
Minnema DJ, Travis KZ, Breckenridge CB, Sturgess NC, Butt M, Wolf JC, Zadory D, Beck MJ, Mathews JM, Tisdel MO, Cook AR, Botham PA, Smith LL, 2014. Dietary administration of paraquat for 13 weeks does not result in a loss of dopaminergic neurons in the substantia nigra of C57BL/6J mice. Regulatory Toxicology and Pharmacology, 68, 250–258. doi: 10.1016/j.yrtph.2013.12.010
Minois N, 2001. Resistance to stress as a function of age in transgenicDrosophila melanogaster overexpressing Hsp70. Journal of Insect Physiology, 47, 1007–1012.
Mitra S, Chakrabarti N, Bhattacharyya A, 2011. Differential regional expression patterns ofa-synuclein, TNF-a, and IL-1b; and variable status of dopaminergic neurotoxicity in mouse brain after Paraquat treatment. Journal of Neuroin"ammation, 8, 163.
Monti, B. Gatta V, Piretti F, Raffaelli S,Virgili M, Contestabile A. (2010). "Valproic Acid Is Neuroprotective in the Rotenone Rat Model of Parkinson's Disease: Involvement of Alpha-Synuclein." Neurotoxicity Research 17: 130-41.
O’Malley KL. 2010. The role of axonopathy in Parkinson’s disease. 2010. Experimental Neurobiology. (19). 115-19.
Orimo S, Amino T, Itoh Y, Takahashi A, Kojo T, Uchihara T, Tsuchiya K, Mori F, Wakabayashi K, Takahashi h. 2005. Cardiac sympathetic denervation precedes neuronal loss in the sympathetic ganglia in Lewy body disease. Acta Neuropathol (109) 583-8.
Ossowska K, Wardas J, Smialowska M, Kuter K, Lenda T, Wieronska JM, Zieba B, Nowak P, Dabrowska J, Bortel A, et al., 2005. A slowly developing dysfunction of dopaminergic nigrostriatal neurons induced by long-term paraquat administration in rats: An animal model of preclinical stages of Parkinson’s disease? European Journal of Neuroscience, 22, 1294–1304.
Ovadia A, Zhang Z, Gash DM. 1995. Increased susceptibility to MPTP in middle-aged Rhesus Monkeys. Neurobiology of aging. 16 (6) 931-7 Pan-Montojo F, Anichtchik O, Dening Y, knels L, pursche S, Jung R, Jackson S, gille G, Spillantini MG, Reichmann H, Funk RHW. 2010. Progression of Parkinson’s disease pathology is reproduced by intragastric administration of rotenone in mice. PloS ONE. 5(1) 1-10.
Pifl C, Giros B, Caron MG. 2004. Dopamine transporter expression confers cytotoxicity to low doses of the parkinsonism-inducing neurotoxin MPTP. J.Neurosci. (13) 4246-3.
Porras G, Bezard E, 2012. Modelling Parkinson’s disease in primates: The MPTP model. Cold Spring Harb Perspect Med. 2. 1-0. Raff MC, Whitemore AV, Finn JT. 2002. Axonal self-destruction and neurodegeneration. Science (296) 868-1.
Rappold PM et al.2014. Drp1 inhibition attenuates neurotoxicity and dopamine release deficits in vivo. Nature Communications. 5:5244 doi: 10.1038/ncomms6244.
Ravikumar Bb, Sarkar S, Davies JE et al . 2010. Regulation of mammalian autophagy in physiology and pathophysiology. Physiol rev. (90) 1383-435.
Ren Y, liu W, Jiang H, jiang Q, Feng J. 2005. Selective vulnerability of dopaminergic neurons to microtubule depolymerisation. 280(40). 34105-12. Rose S N M, Jackson EA, Gibb WR, Jaehnig P, Jenner P, Marsden CD. 1993. Age-related effects of 1-methyl-4-phenyl-1,2,3,6-tetrahydropyridine treatment of common marmosets. Eur J Pharmacol. 230(2).177-85.
Saha AR, Utton MA, Asuni AA, Ackerley S, Grierson AJ, Miller CC, Davies AM, Bucham VI, Anderton BH, Hanger DP. 2004. Parkinson’s disease alpha-synuclein mutation exhibit defective axonal transport in cultured neurons J.Cell Sci (117) 1017-24.
Saravan KS, Sindhu K, Mohanakumar P. 2005. Acute intranigral infusion of rotenone in rats causes progressive biochemical lesions in the striatum similar to parkinson’s disease. Brian research. (1049). 147-5.
Serra PA, Sciola L, Delogu MR, Spano A, Monaco G, Miele E, Rocchitta G, Miele M, Migheli R, Desole MS. 2002. The neurotoxin MPTP induces apoptosis in mouse nigrostriatal glia.. The Journal of Biological Chemestry. 277(37) 34451-61
Sherer TB, kim JH, betarbet R, Greenmayre JT. 2002. Subcutaneous rotenone exposure causes highly selective dopaminergic degeneration and α synuclein aggregation. Experimental neurology. (179). 9-16.
Shimizu K, Ohtaki K, Matsubara K, Aoyama K, Uezono T, Saito O, Suno M, Ogawa K, Hayase N, Kimura K, et al., 2001. Carrier-mediated processes in blood–brain barrier penetration and neural uptake of paraquat. Brain Research, 906, 135–142.
Schildknecht S, Karreman C, Pöltl D, Efrémova L, Kullmann C, Gutbier S, KrugA, Scholz D, Gerding HR, Leist M. 2013.Generation of genetically-modified human differentiated cells for toxicological tests and the study of neurodegenerative diseases. ALTEX. ;30(4):427-44. Shimura H, hattori N, Kubo S, Mizuno Y, Asakawa S, Minoshima S, Shimizu N, Chiba IK, Tanaka K, Suzuki T. 2000. Familial Parkinson’s disease gene product, parkin, is an ubiquitin-protein ligase. Nat Genett.(25). 302-5.
Schmidt MA. 2002. Rotenone destroys dopaminergic neurons and induces parkinsonian symptoms in rats. Behavioural brain research. (136) 317-4.
Schwarz TL. 2015. Mitochondrial trafficking in neurons. Cold Spring Harb Perspect Biol. 2013-5.
Shulman JM, DeJager PL, Feany MB. 2011. Parkinson’s disease: Genetics and Pathogenesis. Annu.Rev.Pathol.Mech.Dis. 6:193-2. Tai HC, Schuman EM. 2008. Ubiquitin, the proteasome and the protein degradation in neuronl function and dysfunction. Nat.Rev. Neurosci (9) 826-38.
Thiruchelvam M, McCormack A, Rich!eld EK, Baggs RB, Tank AW, Di Monte DA, Cory-Slechta DA, 2003. Agerelated irreversible progressive nigrostriatal dopaminergic neurotoxicity in the paraquat and maneb model of the Parkinson’s disease phenotype. European Journal of Neuroscience, 18, 589–600.
Tieu K, 2011. A guide to neurotoxic animal models of Parkinson’s disease. Cold Spring Harbor Perspectives in Medicine, 1, a009316.
Tieu Kim, Imm Jennifer. 2014. Mitochondrial dynamics as potential therapeutic target for Parkinson’s disease? ACNR 14 (1) 6-8. Yang MI, Hasasdri L, Woods WS, George JM. 2010. Dynamic transport and localization of alpha-synuclein in primary hippocampal neurons. Molneurodegener 5-9.
Uversky VN, 2004. Neurotoxicant-induced animal models of Parkinson’s disease: understanding the role of rotenone, maneb and paraquat in neurodegeneration. Cell and Tissue Research, 318, 225–241.
Weihofen A, Thomas KJ, Ostaszewski BL. (2009). Pink1 forms a multiprotein complex with Miro and Milton, linking Pink1 function to mitochondrial trafficking. Biochemistry (48). 2045-2. Wu F, Xu HD, Guan JJ, Hou YS, Gu JH, Zhen XC, Qin ZH. 2015. Rotenone impairs autophagic flux and lysosomal functions in parkinson’s disease. (284) 900-11.'
Widdowson PS, Farnworth MJ, Upton R, Simpson MG, 1996. No changes in behaviour, nigro-striatal system neurochemistry or neuronal cell death following toxic multiple oral paraquat administration to rats. Human and Experimental Toxicology, 15, 583–591.
Wills J, Credle J, Oaks AW, Duka V, Lee JH, Jones J, Sidhu A, 2012. Paraquat, but not Maneb, induces synucleinopathy and taupathy in striata of mice through inhibition of proteosomal and autophagy pathways. Public Library of Science (PLoS ONE), 7, 1, e30745.
Yang W, Tiffany-Castiglioni E, 2007. The bipyridyl herbicide paraquat induces proteasome dysfunction in human neuroblastoma SH-SY5Y cells. Journal of Toxicology and Environmental Health. Part A, 70, 1849–1857.
Yin L, Lu L, Prasad K, Rich!eld EK, Unger EL, Xu J, Jones BC, 2011. Genetic-based, differential susceptibility to paraquat neurotoxicity in mice. Neurotoxicology and Teratology, 33, 415–421. doi: 10.1016/j.ntt.2011.02.012